Ortholog: integrin alpha 6
KEGG ortholog K06485
Symbol: ITGA6, CD49f

[Pathways]
  PI3K-Akt signaling pathway (map04151)
  Cornified envelope formation (map04382)
  Focal adhesion (map04510)
  ECM-receptor interaction (map04512)
  Cell adhesion molecules (map04514)
  Integrin signaling (map04518)
  Hematopoietic cell lineage (map04640)
  Regulation of actin cytoskeleton (map04810)
  Cytoskeleton in muscle cells (map04820)
  Toxoplasmosis (map05145)
  Human papillomavirus infection (map05165)
  Pathways in cancer (map05200)
  Small cell lung cancer (map05222)
  Hypertrophic cardiomyopathy (map05410)
  Arrhythmogenic right ventricular cardiomyopathy (map05412)
  Dilated cardiomyopathy (map05414)

[Diseases]
  Epidermolysis bullosa, junctional (H00586)

[Functional classification]
  KEGG Orthology (KO) > Brite Hierarchies > Protein families: signaling and cellular processes > Exosome
  KEGG Orthology (KO) > Brite Hierarchies > Protein families: signaling and cellular processes > Cell adhesion molecules
  KEGG Orthology (KO) > Brite Hierarchies > Protein families: signaling and cellular processes > CD molecules
  Exosome > Exosomal proteins > Exosomal proteins of haemopoietic cells  (B-cell, T-cell, DC-cell, reticulocyte, and mast cell)
  Exosome > Exosomal proteins > Exosomal proteins of breast milk
  Cell adhesion molecules > Integrins > Integrin alpha subunits
  CD molecules > Proteins

[Genes in model organisms]
  Homo sapiens (human): ITGA6
  Mus musculus (house mouse): Itga6
  Rattus norvegicus (rat): Itga6
  Danio rerio (zebrafish): itga6a, itga6b, itga6l

[References]
  Tamura RN et al. Epithelial integrin alpha 6 beta 4: complete primary structure of alpha 6 and variant forms of beta 4. J Cell Biol 111:1593-604 (1990) PMID:1976638
  Pawar SC et al. Integrin alpha6 cleavage: a novel modification to modulate cell migration. Exp Cell Res 313:1080-9 (2007) doi:10.1016/j.yexcr.2007.01.006
